Reaction: H(+) (MNXM1) + NADP(+) (MNXM5) + 2 Ferroleghemoglobin (MNXM741377) = NADPH (MNXM738702) + 2 Ferrileghemoglobin (MNXM741372)
Mass and charge balanced.
Compounds:
- H(+) (MNXM1; mnx:PROTON), H, charge 1, SMILES [H+]
- NADP(+) (MNXM5; chebi:58349), C21H25N7O17P3, charge -3, SMILES NC(=O)C1=CC=C[N+]([C@@H]2O[C@H](COP(=O)([O-])OP(=O)([O-])OC[C@H]3O[C@@H](N4C=NC5=C4N=CN=C5N)[C@H](OP(=O)([O-])[O-])[C@@H]3O)[C@@H](O)[C@H]2O)=C1
- Ferroleghemoglobin (MNXM741377; seedM:cpd12160), C36H36FeN4O2, charge 4, SMILES C=CC1=C(C)C2=CC3=C(C=C)C(C)=C4C=C5C(C)=C(CCC(C)=O)C6=[N+]5[Fe+2]5(N7C(=CC1=[N+]25)C(C)=C(CCC(C)=O)C7=C6)N43
- NADPH (MNXM738702; chebi:57783), C21H26N7O17P3, charge -4, SMILES NC(=O)C1=CN([C@@H]2O[C@H](COP(=O)([O-])OP(=O)([O-])OC[C@H]3O[C@@H](N4C=NC5=C4N=CN=C5N)[C@H](OP(=O)([O-])[O-])[C@@H]3O)[C@@H](O)[C@H]2O)C=CC1
- Ferrileghemoglobin (MNXM741372; seedM:cpd12158), C36H36FeN4O2, charge 5, SMILES C=CC1=C(C)C2=CC3=C(C=C)C(C)=C4C=C5C(C)=C(CCC(C)=O)C6=[N+]5[Fe+3]5(N7C(=CC1=[N+]25)C(C)=C(CCC(C)=O)C7=C6)N43

The same reaction in each source database:
- ModelSEED: NADPH + 2 Ferrileghemoglobin = NADP + H+ + 2 Ferroleghemoglobin

Names: NADPH:ferrileghemoglobin oxidoreductase; NAD(P)H:ferrileghemoglobin oxidoreductase; R00109; ferric leghemoglobin reductase; leghemoglobin reductase
EC numbers: 1.6.2.6 (leghemoglobin reductase)
Source identifiers: ModelSEED rxn05775
MetaNetX MNXR146857
